Terpenoid backbone biosynthesis in Haemonchus contortus
Subsystem of Haecon_GEMv05, a genome-scale metabolic model of Haemonchus contortus. It holds 16 reactions and 13 genes.

1. acetyl-CoA:acetoacetyl-CoA C-acetyltransferase (thioester-hydrolysing, carboxymethyl-forming) (MAR01573), EC 2.3.3.10
   acetoacetyl-CoA + acetyl-CoA + H2O => CoA + H+ + HMG-CoA  (mitochondria)
   Genes: V3C99_015195
   Evidence: PMID 11479731, 11087424, 11108725, 1358203, 7893153

2. (2E,6E)-farnesyl-diphosphate:isopentenyl-diphosphate farnesyltranstransferase (adding 7 isopentenyl units) (MAR06901), EC 2.5.1.91
   farnesyl-PP + 7 isopentenyl-pPP => all-trans-decaprenyl-diphosphate + 7 PPi  (cytosol)
   Genes: V3C99_003476 or V3C99_003487

3. solanesyl-diphosphate:4-hydroxybenzoate nonaprenyltransferase (MAR06903), EC 2.5.1.39
   4-hydroxybenzoate + all-trans-decaprenyl-diphosphate => 3-decaprenyl-4-hydroxybenzoate + PPi  (mitochondria)
   Genes: V3C99_001347

4. MAR06904, EC 1.14.13.-
   3-decaprenyl-4-hydroxybenzoate + H+ + NADPH + O2 => 3,4-dihydroxy-5-all-trans-decaprenylbenzoate + H2O + NADP+  (mitochondria)
   Genes: V3C99_015162

5. MAR06905, EC 2.1.1.114
   3,4-dihydroxy-5-all-trans-decaprenylbenzoate + SAM => 3-methoxy-4-hydroxy-5-all-trans-decaprenylbenzoate + H+ + SAH  (mitochondria)
   Genes: V3C99_008716

6. MAR06906, EC 4.1.1.-
   3-methoxy-4-hydroxy-5-all-trans-decaprenylbenzoate + H+ => 2-methoxy-6-(all-trans-decaprenyl)phenol + CO2  (mitochondria)

7. MAR06907, EC 1.14.13.-
   2-methoxy-6-(all-trans-decaprenyl)phenol + H+ + NADPH + O2 => 2-methoxy-6-all trans-decaprenyl-2-methoxy-1,4-benzoquinol + H2O + NADP+  (mitochondria)
   Genes: V3C99_015162

8. MAR06908, EC 2.1.1.201
   2-methoxy-6-all trans-decaprenyl-2-methoxy-1,4-benzoquinol + SAM => 6-methoxy-3-methyl-2-all-trans-decaprenyl-1,4-benzoquinol + H+ + SAH  (mitochondria)
   Genes: V3C99_001794

9. MAR06909, EC 1.14.-.-
   6-methoxy-3-methyl-2-all-trans-decaprenyl-1,4-benzoquinol + H+ + NADPH + O2 => 3-demethylubiquinol-10 + H2O + NADP+  (mitochondria)
   Genes: V3C99_001636

10. MAR06910, EC 2.1.1.64
   3-demethylubiquinol-10 + SAM => H+ + SAH + ubiquinol  (mitochondria)
   Genes: V3C99_008716

11. MAR07165
   [protein] + cysteine => [protein]-L-cysteine + H2O  (cytosol)

12. farnesyl-diphosphate:protein-cysteine farnesyltransferase (MAR07166), EC 2.5.1.58
   [protein]-L-cysteine + farnesyl-PP => PPi + S-farnesyl-protein  (cytosol)
   Genes: V3C99_008457 and V3C99_016668

13. CAAX protease (MAR07167), EC 3.4.22.-
   H2O + S-farnesyl-protein => [protein C terminal]-S-farnesyl-L-cysteine + protein N terminal  (cytosol)
   Genes: V3C99_003774

14. S-Adenosyl-L-methionine:protein-C-terminal-S-farnesyl-L-cysteine O-methyltransferase (MAR07168), EC 2.1.1.100
   [protein C terminal]-S-farnesyl-L-cysteine + SAM => [protein C terminal]-S-farnesyl-L-cysteine-methyl ester + SAH  (cytosol)
   Genes: V3C99_005786

15. MAR07169
   [protein C terminal]-S-farnesyl-L-cysteine-methyl ester + H2O => protein C terminal + S-[(2E,6E)-farnesyl]-L-cysteine methyl ester  (cytosol)

16. MAR20098, EC 2.5.1.87
   farnesyl-PP + 5 isopentenyl-pPP => 5 PPi + dehydrodolichol-diphosphate  (endoplasmic reticulum)
   Genes: V3C99_004124